Data on one enzyme class from the literature (BRENDA)

Lee, T.C.; Malone, B.; Snyder, F. A new de novo pathway for the formation of 1-alkyl-2-acetyl-sn-glycerols, precursors of platelet activating factor. Biochemical characterization of 1-alkyl-2-lyso-sn-glycero-3-P:acetyl-CoA acetyltransferase in rat spleen (1986), J. Biol. Chem., 261, 5373-5377.
Organisms: Rattus norvegicus
Natural substrates and products: acetyl-CoA + 1-alkyl-sn-glycero-3-phosphate -> CoA + 1-alkyl-2-acetyl-sn-glycero-3-phosphate (involved in biosynthesis of thrombocyte activating factor in animal tissue)
Substrates and products: acetyl-CoA + 1-alkyl-sn-glycero-3-phosphate -> CoA + 1-alkyl-2-acetyl-sn-glycero-3-phosphate
Metals and ions: Na+ (50 nM NaF increases the synthesis of 1-alkyl-2-acetyl-sn-glycero-3-phosphate)
Inhibitors (-): Sodium vanadate (inhibits at concentrations above 0.025 mM)
KM: 0.226 mM for acetyl-CoA (apparent Km at pH 8.4 and 23°C)
Localisation: microsome
Source tissue: brain; heart; liver; lung; renal cortex; renal medulla; spleen (highest activity)
pH optimum: 8.4
pH range: 8-8.8

Baker, R.R.; Chang, H.Y. MgATP inhibits the synthesis of 1-alkyl-2-acetyl-sn-glycero-3-phosphate by microsomal acetyltransferase of immature rabbit cerebral cortex (1994), Biochim. Biophys. Acta, 1213, 27-33.
Organisms: Oryctolagus cuniculus
Natural substrates and products: acetyl-CoA + 1-alkyl-sn-glycero-3-phosphate -> CoA + 1-alkyl-2-acetyl-sn-glycero-3-phosphate
Activators (+): EDTA (47.8% activity in absence of both EDTA and mercaptoethanol); mercaptoethanol (47.8% activity in absence of both EDTA and mercaptoethanol); activity increases in 2.4fold by preincubation with ATP, MgCl2 and high speed supernatant fractions
Inhibitors (-): ADP (29% decline in subcellular fraction P3A activity, 43% decline in subcellular fraction P3B activity and 7% decline in subcellular fraction P3D activity); Alkaline phosphatase (92-95% activity lost for subcellular fractions P3A and P3B); ATP (little effect on the enzyme activity for the subcellular fraction P3A, 55-64% decline in the subcellular fraction P3B); CaCl2 (1 mM CaCl2 inhibits 73% and 24% activity of subcellular fractions P3B and P3D respectively); EDTA (inhibits 30% fraction P3D, does not inhibit subcellular fraction P3A); MgADP- (inhibitory effects less severe than MgATP); MgAMP (less inhibitory effect than MgADP); MgATP2- (extreme inhibition in all microsomal fractions); MgCl2 (at 2 mM: 30, 28 and 58% inhibition of subcellular fractions P3A, P3B and P3D activities respectively); ATP, GTP, UTP, CTP show small or no inhibition effects for fraction P3A
Localisation: microsome
Source tissue: cerebral cortex
Purification: isolation of three subcellular fractions: P3A, P3B and P3D, using NaF, EDTA and mercaptoethanol to preserve the activity

Baker, R.R.; Chang, H.Y. The potential for platelet-activating factor synthesis in brain: properties of cholinephosphotransferase and 1-alkyl-sn-glycero-3-phosphate acetyltransferase in microsomal fractions of immature rabbit cerebral cortex (1993), Biochim. Biophys. Acta, 1170, 157-164.
Organisms: Oryctolagus cuniculus
Natural substrates and products: acetyl-CoA + 1-alkyl-sn-glycero-3-phosphate -> CoA + 1-alkyl-2-acetyl-sn-glycero-3-phosphate
Metals and ions: Na+ (activity appears maximal in the presence of NaF)
Activators (+): 1-alkyl-sn-glycero-3-phosphocholine (small increase of activity)
Inhibitors (-): dithiothreitol; not inhibited by 1-alkyl-sn-glycero-3-phosphocholine, 1-alkyl-sn-glycero-3-phosphocholine
KM: 0.11 mM for acetyl-CoA (apparent Km for subcellular fraction R); 0.137 mM for acetyl-CoA (apparent Km for subcellular fraction P3)
Localisation: cell body (brain); microsome
Source tissue: cerebral cortex; nerve (brain)
pH range: 8-9 (subcellular fractions R and P3); 8.4-9 (subcellular fractions P)
Purification: isolation of four subcellular fractions: S, R and P3 from cerebral cortices and P from nerve cell bodies

Nomikos, T.N.; Iatrou, C.; Demopoulos, C.A. Application of a TCA-precipitation method for the determination of 1-alkyl-sn-glycero-3-phosphate:acetyl-CoA acetyltransferase in human renal tissue (2004), Prostaglandins, 73, 123-140.
Organisms: Homo sapiens
Localisation: membrane
Source tissue: kidney (cortex and medulla)
pH optimum: 8.4
Application: analysis (TCA-precipitation method for the determination of 1-alkyl-sn-glycero-3-phosphate:acetyl-CoA acetyltransferase in human renal tissue)

Enzyme: EC 2.3.1.105: alkylglycerophosphate 2-O-acetyltransferase.
Synonyms: 1-O-alkyl-sn-glycero-3-phosphate:acetyl-CoA acetyltransferase, alkyllyso-GP:acetyl-CoA acetyltransferase, ALPA AT
KEGG pathways: Ether lipid metabolism
Nomikos 2004, Names used: 1-O-alkyl-sn-glycero-3-phosphate:acetyl-CoA acetyltransferase; ALPA AT